Candidate Homo sapiens genes, from OCR of the figure and alias matching: MIR21, MT-CO3, MT-CO1, MT-CYB, MT-ATP6

Caption: Schematic of mitomiRNAs interactions with mitochondrial encoded genes either positive or negative suggestively. Image was created using the Pathway Studio program and arrows indicate flow through signaling pathways; touching boxes indicate direct binding of mitomiRNAs signaling components. Data from various articles has shown that microRNAs have both positive and negative roles on subunits involved in oxidative phosphorylation. Within this interaction, reactive oxygen species may also play a role on the ability for mentioned microRNAs classification as an oncomiR or tumor suppressor.
Paper: Differential Expression Profiles of Mitogenome Associated MicroRNAs Among Colorectal Adenomatous Polyps. LaShanale Wallace, et al. Cancer Res J (N Y N Y). ;9(1):23-33. PMC7899164, F6
Pathway figure: MitomiRNAs interactions with mitochondrial encoded genes either positive or negative suggestively
